roraa (ZFIN:ZDB-GENE-060306-2)
Organism: Danio rerio
Type: Gene Ontology causal activity model

Annotated activities:
- roraa acts causally upstream of or within regulation of gene expression [genetic interaction: PMID 27171500]
- roraa acts causally upstream of or within cerebellum morphogenesis [mutant phenotype: PMID 29656859]
- roraa acts causally upstream of or within positive regulation of gene expression [direct assay: PMID 27171500]